Reactions of EC class 1.17.2 outside named pathways (BKMS-react)

1. lupanine + 2 ferricytochrome c + H2O = 17-hydroxylupanine + 2 ferrocytochrome c + 2 H+
   enzyme: lupanine 17-hydroxylase (cytochrome c) (EC 1.17.2.2)
   note: natural substrates, protein
   ids: BRENDA BR50030
2. lupanine + oxidized c-type cytochrome + H2O = 17-hydroxylupanine + reduced c-type cytochrome + H+
   enzyme: lupanine 17-hydroxylase (cytochrome c) (EC 1.17.2.2)
   note: natural substrates, generic, protein
   ids: MetaCyc RXN-12887
3. lupanine + pyrroloquinoline quinone + H2O = 17-hydroxylupanine + pyrroloquinoline quinol
   enzyme: lupanine 17-hydroxylase (cytochrome c) (EC 1.17.2.2)
   note: natural substrates
   ids: BRENDA BS398932